Organism: Mesorhizobium sp. BNC1
Source: RegPrecise 3
Regulator type: RNA regulatory element
Size: 9 genes in 2 operons
Method: comparative genomics reconstruction; positions are relative to the first gene's start codon

Regulated operons:
- Meso_2561-Meso_2562-Meso_2563-Meso_2564-Meso_2565-Meso_2566. Element: ACCATCACCAGGGGG... at -222 (score 78.9). Genes: Meso_2561: Thiamin biosynthesis protein ThiC; Meso_2562: Glycine oxidase ThiO (EC 1.4.3.19); Meso_2563: Sulfur carrier protein ThiS; Meso_2564: Thiazole biosynthesis protein ThiG; Meso_2565: Thiamin-phosphate pyrophosphorylase (EC 2.5.1.3); Meso_2566: Phosphomethylpyrimidine kinase (EC 2.7.4.7).
- thiB-thiP-thiQ. Element: TCGCTCTAACGGGGT... at -136 (score 70.4). Genes: thiB (Meso_3259): Thiamin ABC transporter, substrate-binding component; thiP (Meso_3260): Thiamin ABC transporter, transmembrane component; thiQ (Meso_3261): Thiamin ABC transporter, ATPase component.

Regulon: TPP regulon
Biological process: Thiamine biosynthesis
Effector: Thiamine pyrophosphate
Regulator family: RF00059
Regulog: TPP - Rhizobiales
